# NREP (neuronal regeneration related protein)

Organism: Homo sapiens
Source: PhosphoSitePlus regulatory sites

Modified sites with a known effect (1):
- S59 phosphorylation: LGSSELRsPRISYLH | domain Alveol-reg_P311 | function: protein degradation | process: cell motility, altered; cell adhesion, altered | note: P311 S59D and S59E mutants fail to activate Rac1 GTPase | PMID 16229809

Protein type: Motility/polarity/chemotaxis
UniProt: Q16612
